Reaction: H(+) (MNXM1) + N(5)-ethyl-L-glutamine (MNXM2257) + ADP (MNXM40333) + phosphate (MNXM9) = ATP (MNXM3) + L-glutamate (MNXM741173) + ethylamine (MNXM924)
Mass and charge balanced.

The same reaction in each source database:
- KEGG: ATP + L-Glutamate + Ethylamine <=> ADP + Orthophosphate + N5-Ethyl-L-glutamine
- MetaCyc: ethylamine + L-glutamate + ATP => H+ + gamma-glutamyl-ethylamide + phosphate + ADP
- Rhea: ethylamine + L-glutamate + ATP = N(5)-ethyl-L-glutamine + ADP + phosphate + H(+)
- SABIO-RK: ATP + L-Glutamate + Ethylamine = ADP + Phosphate + N5-Ethyl-L-glutamine
- ModelSEED: ATP + L-Glutamate + Ethylamine = ADP + Phosphate + H+ + L-Theanine

Names: L-glutamate:ethylamine ligase (ADP-forming); L-Glutamate:ethylamine ligase (ADP-forming); N5-ethyl-L-glutamine synthetase; N5-ethylglutamine synthetase; R02929; glutamate-ethylamine ligase; theanine synthetase; glutamine synthetase; glutamate--ethylamine ligase
EC numbers: 6.3.1.2 (glutamine synthetase); 6.3.1.6 (glutamate--ethylamine ligase)
Source identifiers: KEGG R02929, MetaCyc RXN-12905, Rhea 20525, SABIO-RK 2788, ModelSEED rxn02096
MetaNetX MNXR107832
